11-Oxosteroids (cpd21791) in ModelSEED biochemistry

formula C19H29OR, charge 0; SMILES *C1CCC2C3CCC4CCCCC4(C)C3C(=O)CC12C

Synonyms: 11-oxo steroids; an 11-oxosteroid

MetaCyc 11-Oxosteroids; ChEBI 47787

Formed in:
- NADP + 11-Beta-Hydroxysteroids1 <=> NADPH + H+ + 11-Oxosteroids (rxn17377, EC 1.1.1.146)
- NAD + 11-Beta-Hydroxysteroids1 <=> NADH + H+ + 11-Oxosteroids (rxn53424)